# izumo sperm-egg fusion protein 2/3
KEGG ortholog K28952
Symbol: IZUMO2_3

## Functional classification
- KEGG Orthology (KO) > Brite Hierarchies > Protein families: signaling and cellular processes > Cilium and associated proteins
- Cilium and associated proteins > Motile cilia and associated proteins > Sperm associated proteins

## Genes in model organisms
- Homo sapiens (human): IZUMO3, IZUMO2
- Mus musculus (house mouse): Izumo3, Izumo2
- Rattus norvegicus (rat): Izumo3, Izumo2

## Cross-references
- TC: 8.A.55.2

## References
- Ellerman DA et al. Izumo is part of a multiprotein family whose members form large complexes on mammalian sperm. Mol Reprod Dev 76:1188-99 (2009) PMID:19658160
